EC 6.3.2.24: tyrosine--arginine ligase

Other names: kyotorphin synthase; kyotorphin-synthesizing enzyme; tyrosyl-arginine synthase
Class: Ligases (EC 6.-.-.-) > Forming carbon-nitrogen bonds (EC 6.3.-.-) > Acid--amino-acid ligases (peptide synthases) (EC 6.3.2.-)
Reaction catalysed:
- L-tyrosine + L-arginine + ATP = L-tyrosyl-L-arginine + AMP + diphosphate + H(+)
Rhea reactions: L-tyrosine + L-arginine + ATP = L-tyrosyl-L-arginine + AMP + diphosphate + H(+) (RHEA:15345)
